Pathway figure: Role of RUNX Family Transcription Factors in DNA Damage Response
Paper: Role of RUNX Family Transcription Factors in DNA Damage Response. Ann Sanoji Samarakkody, et al. Mol Cells. 2020 Feb 29;43(2):99-106. PMC7057837, F1
Text mining of the figure suggests these Homo sapiens genes: ATR, ATM, MDM2, FANCI, FANCD2, CDKN1A, GADD45A, BAX

Caption: (A) p53-dependent pathway. DNA damage activates ATR/ATM and CHK1/CHK2 kinases leading to p53 phosphorylation. p53 undergoes p300 dependent acetylation which transactivates specific p53 target genes resulting in either cell cycle arrest and DNA repair or apoptosis. (B) FA pathway. The FA pathway is activated during the S-phase of the cell cycle upon DNA replication fork stalling at ICLs. ATR/CHK1 is activated and in turn activates FA core complex, which promotes the monoubiquitylation of the FANCI-FANCD2 heterodimer. The ubiquitylated FANCD2-FANCI heterodimer at ICLs recruits DNA repair proteins involved in nucleotide excision repair, translesion synthesis and homologous recombination to stabilize the fork and repair ICLs.
